Reaction: Phosphatidylethanolamine (homo sapiens, C18:1, C18:1) (MNXM147591) [side 1] = Phosphatidylethanolamine (homo sapiens, C18:1, C18:1) (MNXM147591) [side 2]
Mass and charge balanced. Transport between compartments.
Compounds:
- Phosphatidylethanolamine (homo sapiens, C18:1, C18:1) (MNXM147591; biggM:pe_hs_18_1_18_1)

The same reaction in each source database:
- BiGG: Phosphatidylethanolamine (homo sapiens, C18:1, C18:1) [model boundary] = Phosphatidylethanolamine (homo sapiens, C18:1, C18:1) [cytosol]

Names: Sink pe hs 18 1 18 1(c)

Source identifiers: BiGG SK_pe_hs_18_1_18_1_c
MetaNetX MNXR143384
